Organism: Clostridium scindens ATCC 35704
Source: RegPrecise 3
Regulator type: RNA regulatory element
Size: 1 genes in 1 operons
Method: comparative genomics reconstruction; positions are relative to the first gene's start codon

Regulated operons:
Operon folT
  Element: GCAGAGTAGGAAAAC... at -174 (score 101.2)
  folT (CLOSCI_01152): Substrate-specific component FolT of folate ECF transporter

Regulon: THF regulon
Biological process: Folate metabolism
Effector: Tetrahydrofolate
Regulator family: RF01831
Regulog: THF - Clostridiaceae
